NFIC (Homo sapiens): relations recorded in Comparative Toxicogenomics Database
This database curates links between chemicals and genes. Its gene-to-gene pairs are inferred by rule, often only because both genes are linked to the same chemical, so the cited papers may not show a direct effect.

NFIC controls expression of CYP1A1 [PMID 9920887].
NFIC has its expression controlled by NOG [PMID 27188386].
NFIC is affected by 17beta-estradiol [PMID 23019147, 31614463, 32622090]; 5-fluorouracil [PMID 16584549]; Arsenic [PMID 25304211]; CGP 52608 [PMID 28238834]; Delta(9)-tetrahydrocannabinol [PMID 29691375]; FR900359 [PMID 37730182]; N(alpha)-methyl-L-tryptophan [PMID 31054353]; Selenium [PMID 19244175]; acrolein [PMID 32699268]; acrylamide [PMID 32763439]; aflatoxin B1 [PMID 30157460]; alpha-pinene [PMID 32699268]; amiodarone [PMID 19774075]; benzo[a]pyrene [PMID 19770486, 20064835]; benzo[a]pyrene diol epoxide I [PMID 19150397]; benzo[e]pyrene [PMID 30157460]; butanal [PMID 26079696]; cadmium atom [PMID 35301059]; caffeine [PMID 35688186]; cisplatin [PMID 19561079, 27594783]; coumarin [PMID 35688186]; crotonaldehyde [PMID 20471460]; cyclosporin A [PMID 20106945, 25562108]; dicrotophos [PMID 28302478]; diuron [PMID 35967413].
NFIC is affected by dorsomorphin [PMID 27188386]; doxorubicin [PMID 29803840]; entinostat [PMID 27188386]; methapyrilene [PMID 30157460]; ozone [PMID 32699268, 35430440]; panobinostat [PMID 26733615]; paracetamol [PMID 17585979, 21420995, 33387578]; phenylmercury acetate [PMID 26272509, 27188386]; quercetin [PMID 35688186]; sodium arsenite [PMID 17879257, 34032870]; sunitinib [PMID 31533062]; urethane [PMID 28818685]; valproic acid [PMID 21427059, 22083351, 23179753, 27188386, 28001369, 29154799]; volatile organic compound [PMID 32699268]; vorinostat [PMID 22083351]; zebularine [PMID 19194470].
NFIC is in a complex with RORA.